Tricarboxylic acid cycle in Staphylococcus aureus (strain COL)

Class: Carbohydrate metabolism

Sub-pathway: (S)-malate from fumarate
Step 1 of 1: Fumarate hydratase class II, gene fumC (SACOL1908), UniProt Q5HES4, EC 4.2.1.2
  (S)-malate = fumarate + H2O [RHEA:12460]
  Location: Cytoplasm
  Evidence for the pathway: by sequence model

Sub-pathway: oxaloacetate from (S)-malate (quinone route)
Step 1 of 1: Probable malate:quinone oxidoreductase 1, gene mqo1 (SACOL2362), UniProt Q5HDJ0, EC 1.1.5.4
  (S)-malate + a quinone = a quinol + oxaloacetate [RHEA:46012]
  Cofactors: FAD
  Evidence for the pathway: by sequence model
Step 1 of 1: Probable malate:quinone oxidoreductase 2, gene mqo2 (SACOL2623), UniProt Q5HCU5, EC 1.1.5.4
  (S)-malate + a quinone = a quinol + oxaloacetate [RHEA:46012]
  Cofactors: FAD
  Evidence for the pathway: by sequence model

Sub-pathway: isocitrate from oxaloacetate
Step 2 of 2: Aconitate hydratase A, gene acnA (SACOL1385), UniProt Q5HG69, EC 4.2.1.3, 4.2.1.99
  citrate = D-threo-isocitrate [RHEA:10336]
  (2S,3R)-3-hydroxybutane-1,2,3-tricarboxylate = 2-methyl-cis-aconitate + H2O [RHEA:17941]
  Cofactors: [4Fe-4S] cluster
  Evidence for the pathway: by similarity

Sub-pathway: succinate from succinyl-CoA (ligase route)
Step 1 of 1: Succinate--CoA ligase [ADP-forming] subunit beta, gene sucC (SACOL1262), UniProt Q5HGI7, EC 6.2.1.5
  succinyl-CoA + ADP + phosphate => succinate + ATP + CoA [RHEA:17661]
  succinyl-CoA + GDP + phosphate => GTP + succinate + CoA [RHEA:22120]
  Cofactors: Mg(2+)
  Function: Succinyl-CoA synthetase functions in the citric acid cycle (TCA), coupling the hydrolysis of succinyl-CoA to the synthesis of either ATP or GTP and thus represents the only step of substrate-level phosphorylation in the TCA. The beta subunit provides nucleotide specificity of the enzyme and binds the substrate succinate, while the binding sites for coenzyme A and phosphate are found in the alpha subunit.
  Evidence for the pathway: by sequence model
Step 1 of 1: Succinate--CoA ligase [ADP-forming] subunit alpha, gene sucD (SACOL1263), UniProt Q5HGI6, EC 6.2.1.5
  succinyl-CoA + ADP + phosphate => succinate + ATP + CoA [RHEA:17661]
  succinyl-CoA + GDP + phosphate => GTP + succinate + CoA [RHEA:22120]
  Function: Succinyl-CoA synthetase functions in the citric acid cycle (TCA), coupling the hydrolysis of succinyl-CoA to the synthesis of either ATP or GTP and thus represents the only step of substrate-level phosphorylation in the TCA. The alpha subunit of the enzyme binds the substrates coenzyme A and phosphate, while succinate binding and nucleotide specificity is provided by the beta subunit.
  Evidence for the pathway: by sequence model
